# CSF2RA+CSF2RB
Organism: Homo sapiens

Ligands in cell-cell communication lists:
1. CSF2 (Granulocyte-macrophage colony-stimulating factor): listed by CellChatDB (via LIANA), CellChatDB v2, Cellinker (via LIANA), ICELLNET (via LIANA), ICELLNET v2, LIANA consensus, OmniPath ligrecextra; IL4 signalling; secreted signaling; KEGG: hsa04060; Cytokine: type 1; stimulation; PMID 18692472, 2645577, 2828352, 9211889, 10572088, 8278375, 8910448, 1702217, 9680354